PPP1R13L (protein phosphatase 1, regulatory (inhibitor) subunit 13 like)
Signalling relations curated in SPIKE. Organism: Homo sapiens.

Downstream: PPP1R13L inhibits (-) TP53 by physical interaction [Bergamaschi 2003, PMID 12524540] [Chen 2010, PMID 21192816] [Mantovani 2007, PMID 17906639]
Interacts with: TP53 (IP) [PMID 16713569]